Recon 2: Exchange/demand reaction (part 1 of 2)
Organism: Homo sapiens
742 reactions and 18 genes.

- H2O + ATP -> ADP + H+ + phosphate in the cytosol. DM atp(c), no gene assigned.
- 304 H2O + Albumin + 304 ATP -> 304 phosphate + 63 L-alanine + 62 L-glutamate(1-) + 13 Glycine + 24 L-proline + 9 L-isoleucine + 304 ADP + 29 L-threonine + 27 L-argininium(1+) + 17 L-asparagine + 36 L-aspartate(1-) + 35 L-cysteine + 20 L-glutamine + 16 L-histidine + 64 L-leucine + 60 L-lysinium(1+) + 7 L-methionine + 35 L-phenylalanine + 28 L-serine + 2 L-tryptophan + 19 L-tyrosine + 43 L-valine in the lysosome. Protein degradation, no gene assigned. PMID 17466261. Closed in the default model.
- 211 H2O + Antichymotrypsin + 211 ATP -> 211 phosphate + 34 L-alanine + 29 L-glutamate(1-) + 16 Glycine + 16 L-proline + 20 L-isoleucine + 211 ADP + 29 L-threonine + 16 L-argininium(1+) + 19 L-asparagine + 25 L-aspartate(1-) + 3 L-cysteine + 17 L-glutamine + 9 L-histidine + 59 L-leucine + 26 L-lysinium(1+) + 14 L-methionine + 25 L-phenylalanine + 30 L-serine + 3 L-tryptophan + 9 L-tyrosine + 24 L-valine in the lysosome. Protein degradation, no gene assigned. PMID 17466261. Closed in the default model.
- 209 H2O + Antitrypsin + 209 ATP -> 209 phosphate + 26 L-alanine + 32 L-glutamate(1-) + 24 Glycine + 19 L-proline + 20 L-isoleucine + 209 ADP + 30 L-threonine + 7 L-argininium(1+) + 19 L-asparagine + 24 L-aspartate(1-) + 3 L-cysteine + 18 L-glutamine + 13 L-histidine + 51 L-leucine + 34 L-lysinium(1+) + 10 L-methionine + 27 L-phenylalanine + 25 L-serine + 3 L-tryptophan + 6 L-tyrosine + 27 L-valine in the lysosome. Protein degradation, no gene assigned. PMID 17466261. Closed in the default model.
- 133 H2O + 133 ATP + ApoA1 -> 133 phosphate + 23 L-alanine + 30 L-glutamate(1-) + 11 Glycine + 10 L-proline + 133 ADP + 12 L-threonine + 17 L-argininium(1+) + 5 L-asparagine + 16 L-aspartate(1-) + 19 L-glutamine + 6 L-histidine + 41 L-leucine + 22 L-lysinium(1+) + 4 L-methionine + 8 L-phenylalanine + 16 L-serine + 5 L-tryptophan + 7 L-tyrosine + 15 L-valine in the lysosome. Protein degradation, no gene assigned. PMID 17466261. Closed in the default model.
- 2280 H2O + 2280 ATP + ApoB100 -> 2280 phosphate + 275 L-alanine + 298 L-glutamate(1-) + 207 Glycine + 171 L-proline + 285 L-isoleucine + 2280 ADP + 300 L-threonine + 150 L-argininium(1+) + 247 L-asparagine + 233 L-aspartate(1-) + 25 L-cysteine + 230 L-glutamine + 115 L-histidine + 533 L-leucine + 357 L-lysinium(1+) + 79 L-methionine + 224 L-phenylalanine + 392 L-serine + 37 L-tryptophan + 151 L-tyrosine + 252 L-valine in the lysosome. Protein degradation, no gene assigned. PMID 17466261. Closed in the default model.
- 158 H2O + 158 ATP + ApoE -> 158 phosphate + 39 L-alanine + 40 L-glutamate(1-) + 18 Glycine + 8 L-proline + 2 L-isoleucine + 158 ADP + 12 L-threonine + 34 L-argininium(1+) + L-asparagine + 11 L-aspartate(1-) + 2 L-cysteine + 32 L-glutamine + 2 L-histidine + 41 L-leucine + 13 L-lysinium(1+) + 8 L-methionine + 4 L-phenylalanine + 14 L-serine + 8 L-tryptophan + 4 L-tyrosine + 24 L-valine in the lysosome. Protein degradation, no gene assigned. PMID 17466261. Closed in the default model.
- 1337 H2O + 1337 ATP + Fibrinogen -> 1337 phosphate + 134 L-alanine + 186 L-glutamate(1-) + 262 Glycine + 114 L-proline + 104 L-isoleucine + 1337 ADP + 182 L-threonine + 134 L-argininium(1+) + 138 L-asparagine + 176 L-aspartate(1-) + 48 L-cysteine + 110 L-glutamine + 62 L-histidine + 166 L-leucine + 154 L-lysinium(1+) + 48 L-methionine + 98 L-phenylalanine + 278 L-serine + 60 L-tryptophan + 98 L-tyrosine + 122 L-valine in the lysosome. Protein degradation, no gene assigned. PMID 17466261. Closed in the default model.
- 203 H2O + 203 ATP + Haptoglobin -> 203 phosphate + 30 L-alanine + 25 L-glutamate(1-) + 31 Glycine + 21 L-proline + 18 L-isoleucine + 203 ADP + 22 L-threonine + 9 L-argininium(1+) + 21 L-asparagine + 25 L-aspartate(1-) + 12 L-cysteine + 17 L-glutamine + 13 L-histidine + 31 L-leucine + 35 L-lysinium(1+) + 5 L-methionine + 8 L-phenylalanine + 18 L-serine + 8 L-tryptophan + 21 L-tyrosine + 36 L-valine in the lysosome. Protein degradation, no gene assigned. PMID 17466261. Closed in the default model.
- 405 H2O + 405 ATP + Plasminogen -> 405 phosphate + 37 L-alanine + 56 L-glutamate(1-) + 62 Glycine + 69 L-proline + 22 L-isoleucine + 405 ADP + 61 L-threonine + 42 L-argininium(1+) + 40 L-asparagine + 36 L-aspartate(1-) + 48 L-cysteine + 31 L-glutamine + 24 L-histidine + 48 L-leucine + 49 L-lysinium(1+) + 11 L-methionine + 21 L-phenylalanine + 56 L-serine + 19 L-tryptophan + 30 L-tyrosine + 48 L-valine in the lysosome. Protein degradation, no gene assigned. PMID 17466261. Closed in the default model.
- 311 H2O + 311 ATP + Prothrombin -> 311 phosphate + 42 L-alanine + 51 L-glutamate(1-) + 49 Glycine + 33 L-proline + 22 L-isoleucine + 311 ADP + 36 L-threonine + 44 L-argininium(1+) + 25 L-asparagine + 35 L-aspartate(1-) + 26 L-cysteine + 26 L-glutamine + 13 L-histidine + 51 L-leucine + 29 L-lysinium(1+) + 9 L-methionine + 21 L-phenylalanine + 38 L-serine + 14 L-tryptophan + 21 L-tyrosine + 37 L-valine in the lysosome. Protein degradation, no gene assigned. PMID 17466261. Closed in the default model.
- 349 H2O + 349 ATP + ApoTransferin -> 349 phosphate + 61 L-alanine + 42 L-glutamate(1-) + 52 Glycine + 32 L-proline + 15 L-isoleucine + 349 ADP + 30 L-threonine + 27 L-argininium(1+) + 34 L-asparagine + 45 L-aspartate(1-) + 40 L-cysteine + 17 L-glutamine + 19 L-histidine + 65 L-leucine + 58 L-lysinium(1+) + 10 L-methionine + 28 L-phenylalanine + 41 L-serine + 8 L-tryptophan + 26 L-tyrosine + 48 L-valine in the lysosome. Protein degradation, no gene assigned. PMID 17466261. Closed in the default model.
- 2436 H2O + 2436 ATP + 62 L-glutamate(1-) + 36 L-aspartate(1-) + 17 L-asparagine + 63 L-alanine + 35 L-cysteine + 20 L-glutamine + 13 Glycine + 28 L-serine + 29 L-threonine + 60 L-lysinium(1+) + 27 L-argininium(1+) + 7 L-methionine + 16 L-histidine + 19 L-tyrosine + 9 L-isoleucine + 64 L-leucine + 2 L-tryptophan + 35 L-phenylalanine + 24 L-proline + 43 L-valine -> 1827 ADP + 1827 phosphate + 609 AMP + 609 Diphosphate + Albumin in the cytosol. albumin  Protein assembly, encoded by ALB. PMID 10049700, 10574970, 11389679, 11557028, 11564694, 12824232, 12930836, 14574404, 16288981, 911815. Closed in the default model.
- 304 H2O + 304 ATP + Albumin -> 304 ADP + 304 phosphate + 62 L-glutamate(1-) + 36 L-aspartate(1-) + 17 L-asparagine + 63 L-alanine + 35 L-cysteine + 20 L-glutamine + 13 Glycine + 28 L-serine + 29 L-threonine + 60 L-lysinium(1+) + 27 L-argininium(1+) + 7 L-methionine + 16 L-histidine + 19 L-tyrosine + 9 L-isoleucine + 64 L-leucine + 2 L-tryptophan + 35 L-phenylalanine + 24 L-proline + 43 L-valine in the cytosol. Protein degradation, no gene assigned. PMID 17466261. Closed in the default model.
- 1692 H2O + 1692 ATP + 29 L-glutamate(1-) + 25 L-aspartate(1-) + 19 L-asparagine + 34 L-alanine + 3 L-cysteine + 17 L-glutamine + 16 Glycine + 30 L-serine + 29 L-threonine + 26 L-lysinium(1+) + 16 L-argininium(1+) + 14 L-methionine + 9 L-histidine + 9 L-tyrosine + 20 L-isoleucine + 59 L-leucine + 3 L-tryptophan + 25 L-phenylalanine + 16 L-proline + 24 L-valine -> 1269 ADP + 1269 phosphate + 423 AMP + 423 Diphosphate + Antichymotrypsin in the cytosol. serpin peptidase inhibitor, clade A (alpha-1 antiproteinase, antitrypsin), member 3  Protein assembly, encoded by SERPINA3. PMID 10049700, 10574970, 11389679, 11557028, 11564694, 12824232, 12930836, 14574404, 16288981, 911815. Closed in the default model.
- 211 H2O + 211 ATP + Antichymotrypsin -> 211 ADP + 211 phosphate + 29 L-glutamate(1-) + 25 L-aspartate(1-) + 19 L-asparagine + 34 L-alanine + 3 L-cysteine + 17 L-glutamine + 16 Glycine + 30 L-serine + 29 L-threonine + 26 L-lysinium(1+) + 16 L-argininium(1+) + 14 L-methionine + 9 L-histidine + 9 L-tyrosine + 20 L-isoleucine + 59 L-leucine + 3 L-tryptophan + 25 L-phenylalanine + 16 L-proline + 24 L-valine in the cytosol. Protein degradation, no gene assigned. PMID 17466261. Closed in the default model.
- 1672 H2O + 1672 ATP + 32 L-glutamate(1-) + 24 L-aspartate(1-) + 19 L-asparagine + 26 L-alanine + 3 L-cysteine + 18 L-glutamine + 24 Glycine + 25 L-serine + 30 L-threonine + 34 L-lysinium(1+) + 7 L-argininium(1+) + 10 L-methionine + 13 L-histidine + 6 L-tyrosine + 20 L-isoleucine + 51 L-leucine + 3 L-tryptophan + 27 L-phenylalanine + 19 L-proline + 27 L-valine -> 1254 ADP + 1254 phosphate + 418 AMP + 418 Diphosphate + Antitrypsin in the cytosol. serpin peptidase inhibitor, clade A (alpha-1 antiproteinase, antitrypsin), member 1  Protein assembly, encoded by SERPINA1. PMID 10049700, 10574970, 11389679, 11557028, 11564694, 12824232, 12930836, 14574404, 16288981, 911815. Closed in the default model.
- 209 H2O + 209 ATP + Antitrypsin -> 209 ADP + 209 phosphate + 32 L-glutamate(1-) + 24 L-aspartate(1-) + 19 L-asparagine + 26 L-alanine + 3 L-cysteine + 18 L-glutamine + 24 Glycine + 25 L-serine + 30 L-threonine + 34 L-lysinium(1+) + 7 L-argininium(1+) + 10 L-methionine + 13 L-histidine + 6 L-tyrosine + 20 L-isoleucine + 51 L-leucine + 3 L-tryptophan + 27 L-phenylalanine + 19 L-proline + 27 L-valine in the cytosol. Protein degradation, no gene assigned. PMID 17466261. Closed in the default model.
- 18244 H2O + 18244 ATP + 298 L-glutamate(1-) + 233 L-aspartate(1-) + 247 L-asparagine + 275 L-alanine + 25 L-cysteine + 230 L-glutamine + 207 Glycine + 392 L-serine + 300 L-threonine + 357 L-lysinium(1+) + 150 L-argininium(1+) + 79 L-methionine + 115 L-histidine + 151 L-tyrosine + 285 L-isoleucine + 533 L-leucine + 37 L-tryptophan + 224 L-phenylalanine + 171 L-proline + 252 L-valine -> 13683 ADP + 13683 phosphate + 4561 AMP + 4561 Diphosphate + ApoB100 in the cytosol. apolipoprotein B  Protein assembly, encoded by APOB. PMID 10049700, 10574970, 11389679, 11557028, 11564694, 12824232, 12930836, 14574404, 16288981, 911815. Closed in the default model.
- 2280 H2O + 2280 ATP + ApoB100 -> 2280 ADP + 2280 phosphate + 298 L-glutamate(1-) + 233 L-aspartate(1-) + 247 L-asparagine + 275 L-alanine + 25 L-cysteine + 230 L-glutamine + 207 Glycine + 392 L-serine + 300 L-threonine + 357 L-lysinium(1+) + 150 L-argininium(1+) + 79 L-methionine + 115 L-histidine + 151 L-tyrosine + 285 L-isoleucine + 533 L-leucine + 37 L-tryptophan + 224 L-phenylalanine + 171 L-proline + 252 L-valine in the cytosol. Protein degradation, no gene assigned. PMID 17466261. Closed in the default model.
- 496 H2O + 496 ATP + 5 L-glutamate(1-) + 8 L-aspartate(1-) + L-asparagine + 11 L-alanine + 2 L-cysteine + 7 L-glutamine + 6 Glycine + 8 L-serine + 6 L-threonine + 4 L-lysinium(1+) + 9 L-argininium(1+) + 5 L-methionine + L-histidine + 4 L-tyrosine + 4 L-isoleucine + 20 L-leucine + 3 L-phenylalanine + 9 L-proline + 11 L-valine -> 372 ADP + 372 phosphate + 124 AMP + 124 Diphosphate + Apo-ACP in the cytosol. NADH dehydrogenase (ubiquinone) 1, alpha/beta subcomplex, 1  Protein assembly, encoded by NDUFAB1. PMID 10049700, 10574970, 11389679, 11557028, 11564694, 12824232, 12930836, 14574404, 16288981, 911815. Closed in the default model.
- 62 H2O + 62 ATP + Apo-ACP -> 62 ADP + 62 phosphate + 5 L-glutamate(1-) + 8 L-aspartate(1-) + L-asparagine + 11 L-alanine + 2 L-cysteine + 7 L-glutamine + 6 Glycine + 8 L-serine + 6 L-threonine + 4 L-lysinium(1+) + 9 L-argininium(1+) + 5 L-methionine + L-histidine + 4 L-tyrosine + 4 L-isoleucine + 20 L-leucine + 3 L-phenylalanine + 9 L-proline + 11 L-valine in the cytosol. Protein degradation, no gene assigned. PMID 17466261. Closed in the default model.
- 332 H2O + 332 ATP + 8 L-glutamate(1-) + 4 L-aspartate(1-) + L-asparagine + 5 L-alanine + 3 L-glutamine + 3 Glycine + 9 L-serine + 3 L-threonine + 9 L-lysinium(1+) + 4 L-argininium(1+) + 2 L-methionine + 4 L-isoleucine + 12 L-leucine + L-tryptophan + 4 L-phenylalanine + 4 L-proline + 7 L-valine -> 249 ADP + 249 phosphate + 83 AMP + 83 Diphosphate + ApoC1 in the cytosol. Apo-CIB Protein assembly, encoded by APOC1. PMID 10049700, 10574970, 11389679, 11557028, 11564694, 12824232, 12930836, 14574404, 16288981, 911815. Closed in the default model.
- 41 H2O + 41 ATP + ApoC1 -> 41 ADP + 41 phosphate + 8 L-glutamate(1-) + 4 L-aspartate(1-) + L-asparagine + 5 L-alanine + 3 L-glutamine + 3 Glycine + 9 L-serine + 3 L-threonine + 9 L-lysinium(1+) + 4 L-argininium(1+) + 2 L-methionine + 4 L-isoleucine + 12 L-leucine + L-tryptophan + 4 L-phenylalanine + 4 L-proline + 7 L-valine in the cytosol. Protein degradation, no gene assigned. PMID 17466261. Closed in the default model.
- 404 H2O + 404 ATP + 8 L-glutamate(1-) + 4 L-aspartate(1-) + L-asparagine + 7 L-alanine + 8 L-glutamine + 5 Glycine + 9 L-serine + 10 L-threonine + 6 L-lysinium(1+) + 2 L-argininium(1+) + 3 L-methionine + 5 L-tyrosine + L-isoleucine + 15 L-leucine + L-tryptophan + 4 L-phenylalanine + 5 L-proline + 7 L-valine -> 303 ADP + 303 phosphate + 101 AMP + 101 Diphosphate + ApoC2 in the cytosol. Apo-CII Protein assembly, encoded by APOC2. PMID 10049700, 10574970, 11389679, 11557028, 11564694, 12824232, 12930836, 14574404, 16288981, 911815. Closed in the default model.
- 50 H2O + 50 ATP + ApoC2 -> 50 ADP + 50 phosphate + 8 L-glutamate(1-) + 4 L-aspartate(1-) + L-asparagine + 7 L-alanine + 8 L-glutamine + 5 Glycine + 9 L-serine + 10 L-threonine + 6 L-lysinium(1+) + 2 L-argininium(1+) + 3 L-methionine + 5 L-tyrosine + L-isoleucine + 15 L-leucine + L-tryptophan + 4 L-phenylalanine + 5 L-proline + 7 L-valine in the cytosol. Protein degradation, no gene assigned. PMID 17466261. Closed in the default model.
- 396 H2O + 396 ATP + 5 L-glutamate(1-) + 7 L-aspartate(1-) + 15 L-alanine + 6 L-glutamine + 3 Glycine + 12 L-serine + 5 L-threonine + 6 L-lysinium(1+) + 4 L-argininium(1+) + 3 L-methionine + L-histidine + 2 L-tyrosine + 11 L-leucine + 3 L-tryptophan + 4 L-phenylalanine + 3 L-proline + 9 L-valine -> 297 ADP + 297 phosphate + 99 AMP + 99 Diphosphate + ApoC3 in the cytosol. Apo-CIII Protein assembly, encoded by APOC3. PMID 10049700, 10574970, 11389679, 11557028, 11564694, 12824232, 12930836, 14574404, 16288981, 911815. Closed in the default model.
- 49 H2O + 49 ATP + ApoC3 -> 49 ADP + 49 phosphate + 5 L-glutamate(1-) + 7 L-aspartate(1-) + 15 L-alanine + 6 L-glutamine + 3 Glycine + 12 L-serine + 5 L-threonine + 6 L-lysinium(1+) + 4 L-argininium(1+) + 3 L-methionine + L-histidine + 2 L-tyrosine + 11 L-leucine + 3 L-tryptophan + 4 L-phenylalanine + 3 L-proline + 9 L-valine in the cytosol. Protein degradation, no gene assigned. PMID 17466261. Closed in the default model.
- 10696 H2O + 10696 ATP + 186 L-glutamate(1-) + 176 L-aspartate(1-) + 138 L-asparagine + 134 L-alanine + 48 L-cysteine + 110 L-glutamine + 262 Glycine + 278 L-serine + 182 L-threonine + 154 L-lysinium(1+) + 134 L-argininium(1+) + 48 L-methionine + 62 L-histidine + 98 L-tyrosine + 104 L-isoleucine + 166 L-leucine + 60 L-tryptophan + 98 L-phenylalanine + 114 L-proline + 122 L-valine -> 8022 ADP + 8022 phosphate + 2674 AMP + 2674 Diphosphate + Fibrinogen in the cytosol. Fibrinogen alpha chain Protein assembly, encoded by FGA. PMID 10049700, 10574970, 11389679, 11557028, 11564694, 12824232, 12930836, 14574404, 16288981, 911815. Closed in the default model.
- 1337 H2O + 1337 ATP + Fibrinogen -> 1337 ADP + 1337 phosphate + 186 L-glutamate(1-) + 176 L-aspartate(1-) + 138 L-asparagine + 134 L-alanine + 48 L-cysteine + 110 L-glutamine + 262 Glycine + 278 L-serine + 182 L-threonine + 154 L-lysinium(1+) + 134 L-argininium(1+) + 48 L-methionine + 62 L-histidine + 98 L-tyrosine + 104 L-isoleucine + 166 L-leucine + 60 L-tryptophan + 98 L-phenylalanine + 114 L-proline + 122 L-valine in the cytosol. Protein degradation, no gene assigned. PMID 17466261. Closed in the default model.
- 1624 H2O + 1624 ATP + 25 L-glutamate(1-) + 25 L-aspartate(1-) + 21 L-asparagine + 30 L-alanine + 12 L-cysteine + 17 L-glutamine + 31 Glycine + 18 L-serine + 22 L-threonine + 35 L-lysinium(1+) + 9 L-argininium(1+) + 5 L-methionine + 13 L-histidine + 21 L-tyrosine + 18 L-isoleucine + 31 L-leucine + 8 L-tryptophan + 8 L-phenylalanine + 21 L-proline + 36 L-valine -> 1218 ADP + 1218 phosphate + 406 AMP + 406 Diphosphate + Haptoglobin in the cytosol. Haptoglobin Protein assembly, no gene assigned. PMID 10049700, 10574970, 11389679, 11557028, 11564694, 12824232, 12930836, 14574404, 16288981, 911815. Closed in the default model.
- 203 H2O + 203 ATP + Haptoglobin -> 203 ADP + 203 phosphate + 25 L-glutamate(1-) + 25 L-aspartate(1-) + 21 L-asparagine + 30 L-alanine + 12 L-cysteine + 17 L-glutamine + 31 Glycine + 18 L-serine + 22 L-threonine + 35 L-lysinium(1+) + 9 L-argininium(1+) + 5 L-methionine + 13 L-histidine + 21 L-tyrosine + 18 L-isoleucine + 31 L-leucine + 8 L-tryptophan + 8 L-phenylalanine + 21 L-proline + 36 L-valine in the cytosol. Protein degradation, no gene assigned. PMID 17466261. Closed in the default model.
- 3240 H2O + 3240 ATP + 56 L-glutamate(1-) + 36 L-aspartate(1-) + 40 L-asparagine + 37 L-alanine + 48 L-cysteine + 31 L-glutamine + 62 Glycine + 56 L-serine + 61 L-threonine + 49 L-lysinium(1+) + 42 L-argininium(1+) + 11 L-methionine + 24 L-histidine + 30 L-tyrosine + 22 L-isoleucine + 48 L-leucine + 19 L-tryptophan + 21 L-phenylalanine + 69 L-proline + 48 L-valine -> 2430 ADP + 2430 phosphate + 810 AMP + 810 Diphosphate + Plasminogen in the cytosol. Plasminogen Protein assembly, encoded by PLG. PMID 10049700, 10574970, 11389679, 11557028, 11564694, 12824232, 12930836, 14574404, 16288981, 911815. Closed in the default model.
- 405 H2O + 405 ATP + Plasminogen -> 405 ADP + 405 phosphate + 56 L-glutamate(1-) + 36 L-aspartate(1-) + 40 L-asparagine + 37 L-alanine + 48 L-cysteine + 31 L-glutamine + 62 Glycine + 56 L-serine + 61 L-threonine + 49 L-lysinium(1+) + 42 L-argininium(1+) + 11 L-methionine + 24 L-histidine + 30 L-tyrosine + 22 L-isoleucine + 48 L-leucine + 19 L-tryptophan + 21 L-phenylalanine + 69 L-proline + 48 L-valine in the cytosol. Protein degradation, no gene assigned. PMID 17466261. Closed in the default model.
- 2488 H2O + 2488 ATP + 51 L-glutamate(1-) + 35 L-aspartate(1-) + 25 L-asparagine + 42 L-alanine + 26 L-cysteine + 26 L-glutamine + 49 Glycine + 38 L-serine + 36 L-threonine + 29 L-lysinium(1+) + 44 L-argininium(1+) + 9 L-methionine + 13 L-histidine + 21 L-tyrosine + 22 L-isoleucine + 51 L-leucine + 14 L-tryptophan + 21 L-phenylalanine + 33 L-proline + 37 L-valine -> 1866 ADP + 1866 phosphate + 622 AMP + 622 Diphosphate + Prothrombin in the cytosol. Prothrombin Protein assembly, encoded by F2. PMID 10049700, 10574970, 11389679, 11557028, 11564694, 12824232, 12930836, 14574404, 16288981, 911815. Closed in the default model.
- 311 H2O + 311 ATP + Prothrombin -> 311 ADP + 311 phosphate + 51 L-glutamate(1-) + 35 L-aspartate(1-) + 25 L-asparagine + 42 L-alanine + 26 L-cysteine + 26 L-glutamine + 49 Glycine + 38 L-serine + 36 L-threonine + 29 L-lysinium(1+) + 44 L-argininium(1+) + 9 L-methionine + 13 L-histidine + 21 L-tyrosine + 22 L-isoleucine + 51 L-leucine + 14 L-tryptophan + 21 L-phenylalanine + 33 L-proline + 37 L-valine in the cytosol. Protein degradation, no gene assigned. PMID 17466261. Closed in the default model.
- 2792 H2O + 2792 ATP + 42 L-glutamate(1-) + 45 L-aspartate(1-) + 34 L-asparagine + 61 L-alanine + 40 L-cysteine + 17 L-glutamine + 52 Glycine + 41 L-serine + 30 L-threonine + 58 L-lysinium(1+) + 27 L-argininium(1+) + 10 L-methionine + 19 L-histidine + 26 L-tyrosine + 15 L-isoleucine + 65 L-leucine + 8 L-tryptophan + 28 L-phenylalanine + 32 L-proline + 48 L-valine -> 2094 ADP + 2094 phosphate + 698 AMP + 698 Diphosphate + ApoTransferin in the cytosol. T9 Protein assembly, encoded by TFRC. PMID 10049700, 10574970, 11389679, 11557028, 11564694, 12824232, 12930836, 14574404, 16288981, 911815. Closed in the default model.
- 349 H2O + 349 ATP + ApoTransferin -> 349 ADP + 349 phosphate + 42 L-glutamate(1-) + 45 L-aspartate(1-) + 34 L-asparagine + 61 L-alanine + 40 L-cysteine + 17 L-glutamine + 52 Glycine + 41 L-serine + 30 L-threonine + 58 L-lysinium(1+) + 27 L-argininium(1+) + 10 L-methionine + 19 L-histidine + 26 L-tyrosine + 15 L-isoleucine + 65 L-leucine + 8 L-tryptophan + 28 L-phenylalanine + 32 L-proline + 48 L-valine in the cytosol. Protein degradation, no gene assigned. PMID 17466261. Closed in the default model.
- 1268 H2O + 1268 ATP + 40 L-glutamate(1-) + 11 L-aspartate(1-) + L-asparagine + 39 L-alanine + 2 L-cysteine + 32 L-glutamine + 18 Glycine + 14 L-serine + 12 L-threonine + 13 L-lysinium(1+) + 34 L-argininium(1+) + 8 L-methionine + 2 L-histidine + 4 L-tyrosine + 2 L-isoleucine + 41 L-leucine + 8 L-tryptophan + 4 L-phenylalanine + 8 L-proline + 24 L-valine -> 951 ADP + 951 phosphate + 317 AMP + 317 Diphosphate + ApoE in the cytosol. Apo-E Protein assembly (EC 4.1.3.6), encoded by APOE. PMID 11741334. Closed in the default model.
- 158 H2O + 158 ATP + ApoE -> 158 ADP + 158 phosphate + 40 L-glutamate(1-) + 11 L-aspartate(1-) + L-asparagine + 39 L-alanine + 2 L-cysteine + 32 L-glutamine + 18 Glycine + 14 L-serine + 12 L-threonine + 13 L-lysinium(1+) + 34 L-argininium(1+) + 8 L-methionine + 2 L-histidine + 4 L-tyrosine + 2 L-isoleucine + 41 L-leucine + 8 L-tryptophan + 4 L-phenylalanine + 8 L-proline + 24 L-valine in the cytosol. Protein degradation, no gene assigned. PMID 17466261. Closed in the default model.
- 1068 H2O + 1068 ATP + 30 L-glutamate(1-) + 16 L-aspartate(1-) + 5 L-asparagine + 23 L-alanine + 19 L-glutamine + 11 Glycine + 16 L-serine + 12 L-threonine + 22 L-lysinium(1+) + 17 L-argininium(1+) + 4 L-methionine + 6 L-histidine + 7 L-tyrosine + 41 L-leucine + 5 L-tryptophan + 8 L-phenylalanine + 10 L-proline + 15 L-valine -> 801 ADP + 801 phosphate + 267 AMP + 267 Diphosphate + ApoA1 in the cytosol. Apo-AI Protein assembly (EC 4.1.3.6), encoded by APOA1. PMID 11741334. Closed in the default model.